Krt17: innate immunity interactions
Curated in InnateDB. Organism: Mus musculus.

- Complex of 6 interactors (physical association; Src rna). coimmunoprecipitation, keratinocyte, PMID 22529101
- Src interacts with Krt17 (physical association; Src rna). coimmunoprecipitation, ear, PMID 22529101